fa12coa (cpd11434) in ModelSEED biochemistry

formula C38H65N7O17P3S, charge -3, mass 1016.0

Synonyms: Anteiso-C17:0 CoA  Anteisoheptadecanoyl-CoA

Formed in:
- ATP + CoA + H+ + fa12 <=> PPi + AMP + fa12coa (rxn05251, EC 6.2.1.3)
- CoA + 2 H+ + 14-methyl-hexa-decanoyl-ACP <=> fa12coa + ACP (rxn05452, EC 2.3.1.0)
Consumed in:
- 0.1 Palmitoyl-CoA + 0.03 strcoa + 0.03 Myristoyl-CoA + 0.01 1ag3p_BS + 0.07 fa11coa + 0.17 fa12coa + 0.01 fa1coa + 0.2 fa3coa + 0.34 fa4coa + 0.05 fa6coa <=> CoA + 0.01 1,2-diacyl-sn-glycerol 3-phosphate (rxn05254, EC 2.3.1.51)
- Glycerol-3-phosphate + 0.1 Palmitoyl-CoA + 0.03 strcoa + 0.03 Myristoyl-CoA + 0.07 fa11coa + 0.17 fa12coa + 0.01 fa1coa + 0.2 fa3coa + 0.34 fa4coa + 0.05 fa6coa <=> CoA + 0.84 H+ + 0.01 1ag3p_BS (rxn05269, EC 2.3.1.15)
- Glycerol-3-phosphate + fa12coa <=> CoA + 1-anteisoheptadecanoyl-sn-glycerol 3-phosphate (rxn10206, EC 2.3.1.15)
- fa12coa + 1-anteisoheptadecanoyl-sn-glycerol 3-phosphate <=> CoA + H+ + 1,2-dianteisoheptadecanoyl-sn-glycerol 3-phosphate (rxn10215, EC 2.3.1.51)